# HcpR regulon

Organism: Clostridium butyricum 5521
Source: RegPrecise 3
Regulator type: Transcription factor
Regulation mode: activator
Size: 1 genes in 1 operons
Method: comparative genomics reconstruction; positions are relative to the first gene's start codon

Regulated operons:
Operon CBY_3927
  Site: CTGTAACTTATGTTACAG at -98 (score 6.2)
  CBY_3927: Conserved protein

Biological process: Nitrosative stress response
Effector: Nitric oxide
Regulator family: CRP
Regulator locus tag: CBY_3934
Regulog: HcpR - Clostridia-1
